Organism: Homo sapiens
Source: miRTarBase
Content: experimentally tested microRNA to target interactions; genes are those of the organism named

Repressed targets with strong evidence (1):
- ITGA10 (integrin subunit alpha 10): Luciferase reporter assay, Western blotting, qRT-PCR (site AAGGGUCUAGAAAGUCCUCCCUG); PMID 36161100

Weak evidence from HITS-CLIP, PMID 19536157 (4):
- ATP6V1A (ATPase H+ transporting V1 subunit A)
- RRM2 (ribonucleotide reductase regulatory subunit M2)
- STK35 (serine/threonine kinase 35)
- TSPAN11 (tetraspanin 11)

Weak evidence from HITS-CLIP, PMID 23313552 (7):
MLLT1, IKBKG, IFNAR2, BRIX1, ANKFY1, NEK4, MIDN

Weak evidence from HITS-CLIP, PMID 23706177 (3):
CDKAL1, CIITA, AGXT2

Weak evidence from HITS-CLIP, PMID 23824327 (14):
- ARL4C (ARF like GTPase 4C)
- ARSA (arylsulfatase A)
- C1QTNF6 (C1q and TNF related 6)
- CYLD (CYLD lysine 63 deubiquitinase)
- DESI1 (desumoylating isopeptidase 1)
- GASK1A (golgi associated kinase 1A)
- GTF3C3 (general transcription factor IIIC subunit 3)
- IPCEF1 (interaction protein for cytohesin exchange factors 1)
- MORC4 (MORC family CW-type zinc finger 4)
- NKRF (NFKB repressing factor)
- OLFML2A (olfactomedin like 2A)
- PTDSS2 (phosphatidylserine synthase 2)
- SLC29A4 (solute carrier family 29 member 4)
- SRP19 (signal recognition particle 19)

Weak evidence from HITS-CLIP, PMID 24906430 (1):
ITGA11

Weak evidence from PAR-CLIP, PMID 20371350 (11):
- ATP6V1B1 (ATPase H+ transporting V1 subunit B1)
- CENPQ (centromere protein Q)
- HES6 (hes family bHLH transcription factor 6)
- LY6H (lymphocyte antigen 6 family member H)
- OTUD7B (OTU deubiquitinase 7B)
- RPH3A (rabphilin 3A)
- SLC27A1 (solute carrier family 27 member 1)
- THRA (thyroid hormone receptor alpha)
- TMEM184A (transmembrane protein 184A)
- TRIM67 (tripartite motif containing 67)
- VPS37D (VPS37D subunit of ESCRT-I)

Weak evidence from PAR-CLIP, PMID 21572407 (6):
- ZNF566 (zinc finger protein 566)
- PEX11B (peroxisomal biogenesis factor 11 beta)
- TMEM138 (transmembrane protein 138)
- DUSP28 (dual specificity phosphatase 28)
- DCAF7 (DDB1 and CUL4 associated factor 7)
- TRIM44 (TRIM family member 44)

Weak evidence from PAR-CLIP, PMID 22012620 (2):
ACTR2, RPRD2

Weak evidence from PAR-CLIP, PMID 22100165 (2):
- CCND3 (cyclin D3)
- JUN (Jun proto-oncogene, AP-1 transcription factor subunit)

Weak evidence from PAR-CLIP, PMID 22291592 (3):
POFUT1, RGS6, TAGLN

Weak evidence from PAR-CLIP, PMID 23446348 (5):
BCL2L13, NRF1, POLR2F, SEPTIN2, UBL4A

Weak evidence from PAR-CLIP, PMID 23592263 (139):
SLC29A2 TMEM63C BTG2 ATP2A3 KIF2C NACC1 ST7L RAB7A TPM3 TBC1D25 ZC3HAV1L SAMD10 CTDSP2 AEN PAX2 ZNF710 AIP ASB16 SH3RF1 ZBTB34 SDC4 ZNF70 ASXL1 PCYT1A STARD3
ALDH9A1 NOL10 ABCC6 AKAP11 HACE1 SORCS2 SCD FAAH RTKN AKR7A2 KRT80 TOB2 MLXIP SUMO1 PNPLA6 NFIX PGAM4 CNBP SESN2 DUSP9 TTF2 MINK1 NFAT5 MAT2A AGO2
UBE2S C19orf47 TJP3 HOXB5 APH1A SLC2A4 CLASP1 HMGXB4 HHIP SP2 SIX3 C1RL UPK3BL1 CNOT6L DTHD1 ACVR1B FKBP5 NTN1 SRCIN1 TUBB2A CCL11 MIMS1 NRG4 GNG3 MXRA7
GLYR1 VCL NGFR DUSP7 RARA CHRDL1 SLC30A7 SLC29A1 CES2 IGFBP4 SH3TC2 RNF111 GNB1L ANKRD45 ICOSLG ENTPD7 WNT3 CLSTN1 ZNF134 PAX5 GPR107 SLC26A9 MYH14 AK2 TMPRSS5
LETMD1 POLR2J3 IQSEC2 PITPNM3 PARP11 KCNA5 THBS1 NCOR2 SNAP23 GATA6 HOXB13 PDPR CRTC2 RNF157 C20orf96 KLF13 NAV2 SCO1 ZNF34 ARHGAP31 REXO2 C10orf55 ATXN7L3 SPINDOC CALR
CDK14 CAPN15 BARHL1 NUFIP2 HDLBP DDN PHB2 GCDH KHSRP IP6K1 SUGT1 TNRC6B ZFHX3 MAT1A

Weak evidence from PAR-CLIP, PMID 23708386 (2):
CFAP65 UCP2

Weak evidence from PAR-CLIP, PMID 24398324 (5):
GIGYF1, LONRF3, MAG, ZCCHC3, ZFP36L1

Weak evidence from PAR-CLIP, PMID 26701625 (74):
PTPA, SFT2D2, CBX2, TRAPPC10, BCL2L1, RALY, RETREG2, SLC6A17, CAPN1, DDR1, ADGRE5, UNC93B1, NACC2, MAP2K7, PGAM5, SRF, MSN, CLUH, PLXNA1, ELL, KANK2, ARHGAP39, CFL1, SNX11, HPCAL1,
CBX6, DCAF11, LRRC59, MICOS10-NBL1, ZNF496, GTF3C1, SEC16A, NTSR1, SCML2, RNMT, POLE3, ELFN2, RAB11B, CD44, DDA1, HGS, MEF2D, TRAF7, STX1A, ADGRF2P, ANKRD52, LASP1, OGDH, PGAM1, HMGA1,
UBE2D3, SENP2, SH3BP1, NHERF1, GIPC1, NBL1, LMNB2, PTGES2, SPRY4, INAFM1, TMEM127, SPEF1, CDC37, TRIR, SFN, FKBP8, BBS5, LSM2, AP2M1, BZW1, NIBAN2, NR1H2, SSU72, PPP1R9B

Weak evidence from PAR-CLIP, PMID 27292025 (12):
- SOAT1 (sterol O-acyltransferase 1)
- PPIL6 (peptidylprolyl isomerase like 6)
- ADGRL1 (adhesion G protein-coupled receptor L1)
- CXCL5 (C-X-C motif chemokine ligand 5)
- MRRF (mitochondrial ribosome recycling factor)
- IER5 (immediate early response 5)
- VSTM4 (V-set and transmembrane domain containing 4)
- NBPF11 (NBPF member 11)
- TMEM216 (transmembrane protein 216)
- PLAGL2 (PLAG1 like zinc finger 2)
- RBSN (rabenosyn, RAB effector)
- GABARAP (GABA type A receptor-associated protein)

microRNA: hsa-miR-4739
